Organism: Escherichia coli K-12 MG1655
EC: 4.2.1.-
General function: Involved in cellular amino acid catabolic process
Specific function: Does not seem to have an in-vivo activity on glucarate or idarate. Its real substrate is unknown

## Metabolites
5-Dehydro-4-deoxy-D-glucarate; Glucaric acid; Water

## Gene Ontology
Function: catalytic activity
Process: cellular amino acid and derivative metabolic process; cellular amino acid catabolic process; cellular amino acid metabolic process; cellular metabolic process; metabolic process

## References
PMID 9278503, PMID 16738553

Protein: Glucarate dehydratase-related protein (gudX, b2788, UniProt Q46915); also called GDH-RP, GlucDRP